Causal activity model. Organism: Mus musculus.

1. activity of Ifitm3 [PMID 30365177]
   is causally upstream of or within gene expression [PMID 30365177]

2. activity of Ifitm2 [PMID 30365177]
   is causally upstream of or within T-helper cell differentiation [PMID 30365177]

3. activity of Ifitm2 [PMID 30365177]
   is causally upstream of or within type 2 immune response [PMID 30365177]

4. activity of Ifitm2 [PMID 30365177]
   is causally upstream of or within gene expression [PMID 30365177]

5. activity of Ifitm2 [PMID 30365177]
   is causally upstream of or within interleukin-27 production [PMID 30365177]

6. activity of Ifitm3 [PMID 30365177]
   is causally upstream of or within T-helper cell differentiation [PMID 30365177]

Gene products: Ifitm2, Ifitm3

Model: Ifitm2, Ifitm3 mouse PMID:30365177